IL13RA2: pathway-derived functional interactions
Reactome functional interaction network. Organism: Homo sapiens.

- IL13RA2 acts on [catalysis] IRS1, IRS2, PIK3CB, SHC1, SLA2, SOS1, SOS2.
- IL13RA2 is acted on by [expression control] ETS1, HDAC2, POU2F1, STAT3, TFAP2A.
- IL13RA2 is functionally linked, without direction, to [same complex, shared input] CXCL8, CXCR2, IL12RB1, IL12RB2, IL13, IL15, IL21, IL2RB, IL6ST.